Curated chemical-gene interactions, Comparative Toxicogenomics Database
Organism: Homo sapiens

The compound results in decreased activity of protein:
- CTSB (PMID 12663669)

Interactions in context:
- the compound inhibits the reaction [[2-(1H-indazol-4-yl)-6-(4-methanesulfonylpiperazin-1-ylmethyl)-4-morpholin-4-ylthieno(3,2-d)pyrimidine co-treated with Betulinic Acid analog] results in increased activity of BAX protein] (PMID 23000516)
- the compound inhibits the reaction [28-O-acetylbetulin-3-ylglucopyranoside results in decreased expression of BID protein] (PMID 22343715)
- the compound inhibits the reaction [[Arsenic Trioxide co-treated with lipopolysaccharide, Escherichia coli O111 B4] results in increased cleavage of CASP1 protein] (PMID 30237538)
- the compound inhibits the reaction [Patulin results in increased expression of CASP1 protein] (PMID 33217525)
- the compound affects the reaction [28-O-acetylbetulin-3-ylglucopyranoside results in increased activity of CASP3 protein] (PMID 22343715)
- the compound inhibits the reaction [2-(1H-indazol-4-yl)-6-(4-methanesulfonylpiperazin-1-ylmethyl)-4-morpholin-4-ylthieno(3,2-d)pyrimidine promotes the reaction [Betulinic Acid analog results in increased cleavage of CASP3 protein]] (PMID 23000516)
- the compound inhibits the reaction [[capivasertib co-treated with Chloroquine] results in increased activity of CASP3 protein] (PMID 26853465)
- the compound inhibits the reaction [Fluorouracil results in increased cleavage of CASP3 protein] (PMID 19816940)
- the compound inhibits the reaction [Trifluridine results in increased cleavage of CASP3 protein] (PMID 19816940)
- the compound inhibits the reaction [[vistusertib co-treated with Chloroquine] results in increased activity of CASP3 protein] (PMID 26853465)
- [the compound co-treated with pepstatin] results in decreased expression of CTSB protein (PMID 32186374)
- the compound inhibits the reaction [[Arsenic Trioxide co-treated with lipopolysaccharide, Escherichia coli O111 B4] results in increased expression of CTSB protein] (PMID 30237538)
- the compound inhibits the reaction [Fluorouracil results in increased cleavage of CTSB protein] (PMID 19816940)
- the compound inhibits the reaction [Patulin results in increased secretion of CTSB protein] (PMID 33217525)
- the compound inhibits the reaction [Trifluridine results in increased cleavage of CTSB protein] (PMID 19816940)
- [the compound co-treated with pepstatin] results in decreased expression of CTSD protein (PMID 32186374)
- the compound inhibits the reaction [[Arsenic Trioxide co-treated with lipopolysaccharide, Escherichia coli O111 B4] results in increased expression of IL1B protein] (PMID 30237538)
- the compound inhibits the reaction [Patulin results in increased expression of IL1B protein] (PMID 33217525)
- [the compound co-treated with pepstatin] results in increased expression of LAMP2 protein (PMID 32186374)
- the compound inhibits the reaction [3-monochloropropane-1, 2 diol ester results in increased expression of and results in increased phosphorylation of MLKL protein] (PMID 38408632)
- the compound inhibits the reaction [3-monochloropropane-1, 2 diol ester results in increased expression of PARK protein] (PMID 38408632)
- the compound inhibits the reaction [3-monochloropropane-1, 2 diol ester results in increased expression of PINK1 protein] (PMID 38408632)
- the compound inhibits the reaction [3-monochloropropane-1, 2 diol ester results in increased expression of RIPK1 protein] (PMID 38408632)
- the compound inhibits the reaction [3-monochloropropane-1, 2 diol ester results in increased expression of RIPK3 protein] (PMID 38408632)
- [the compound co-treated with pepstatin] results in increased expression of SQSTM1 protein (PMID 32186374)
- the compound inhibits the reaction [3-monochloropropane-1, 2 diol ester results in increased expression of TFAM protein] (PMID 38408632)
- the compound inhibits the reaction [3-monochloropropane-1, 2 diol ester results in increased expression of VDAC1 protein] (PMID 38408632)

Effects on cell and tissue processes:
- the compound inhibits the reaction [Docetaxel results in increased apoptotic DNA fragmentation], in Prostate, Cell Line, Tumor (PMID 19715609)
- the compound inhibits the reaction [Chloroquine promotes the reaction [dactolisib results in increased apoptotic process]], in Brain, Cell Line, Tumor (PMID 23151917)
- the compound inhibits the reaction [Chloroquine results in increased apoptotic process], in Brain, Cell Line, Tumor (PMID 23151917)
- the compound inhibits the reaction [dactolisib promotes the reaction [Chloroquine results in increased apoptotic process]], in Brain, Cell Line, Tumor (PMID 23151917)
- the compound inhibits the reaction [Fluorouracil results in increased apoptotic process], in Colon, Cell Line, Tumor (PMID 19816940)
- the compound inhibits the reaction [Trifluridine results in increased apoptotic process], in Colon, Cell Line, Tumor (PMID 19816940)
- [the compound co-treated with pepstatin] results in increased autophagosome assembly, in Neurons, Cell Line, Tumor (PMID 32186374)
- the compound inhibits the reaction [28-O-acetylbetulin-3-ylglucopyranoside results in increased cell death], in Brain, Astrocytes, Cell Line, Tumor (PMID 22343715)
- the compound inhibits the reaction [Docetaxel results in increased cell death], in Prostate, Cell Line, Tumor (PMID 19715609)
- the compound inhibits the reaction [[vistusertib co-treated with Chloroquine] results in increased cell death], in Urinary Bladder, Cell Line, Tumor (PMID 26853465)
- the compound affects cellular component organization, in Bone and Bones, Cell Line, Tumor (PMID 35483669)
- [the compound co-treated with pepstatin] results in decreased cellular metabolic process, in Neurons, Cell Line, Tumor (PMID 32186374)
- the compound inhibits the reaction [Methylmercury Compounds results in decreased cellular metabolic process], in Neurons, Cell Line, Tumor (PMID 34999165)
- the compound promotes the reaction [N-Methyl-3,4-methylenedioxyamphetamine results in decreased cellular metabolic process], in Neurons, Cell Line, Tumor (PMID 32186374)
- the compound inhibits the reaction [Dronabinol results in increased negative regulation of cell population proliferation], in Astrocytes, Cell Line, Tumor (PMID 27635674)
- the compound inhibits the reaction [Dronabinol results in increased positive regulation of release of cytochrome c from mitochondria], in Astrocytes, Cell Line, Tumor (PMID 27635674)
- the compound inhibits the reaction [[Arsenic Trioxide co-treated with lipopolysaccharide, Escherichia coli O111 B4] results in increased pyroptosis], in Hep G2 Cells (PMID 30237538)
- the compound affects regulation of DNA-templated transcription, in Bone and Bones, Cell Line, Tumor (PMID 35483669)
- the compound promotes the reaction [ATG7 mutant form inhibits the reaction [28-O-acetylbetulin-3-ylglucopyranoside affects regulation of lysosomal membrane permeability]], in Brain, Astrocytes, Cell Line, Tumor (PMID 22343715)
- the compound inhibits the reaction [28-O-acetylbetulin-3-ylglucopyranoside affects regulation of mitochondrial membrane potential], in Brain, Astrocytes, Cell Line, Tumor (PMID 22343715)
- the compound inhibits the reaction [Chloroquine promotes the reaction [dactolisib affects regulation of mitochondrial membrane potential]], in Brain, Cell Line, Tumor (PMID 23151917)
- the compound inhibits the reaction [dactolisib promotes the reaction [Chloroquine affects regulation of mitochondrial membrane potential]], in Brain, Cell Line, Tumor (PMID 23151917)

Compound: CA 074 methyl ester (MeSH C400541)
